Reaction: H+ + NADPH + 1,5-Anhydro-D-fructose <-> NADP+ + 1,5-Anhydro-D-mannitol (SABIO-RK)
KEGG Reaction: R08194
Rhea Reaction: 24210 24208 24209 24211

Ensifer adhaerens: 1,5-anhydro-D-fructose reductase (1,5-anhydro-D-mannitol-forming) (EC 1.1.1.292), afr (Q2I8V6). Source: Catabolism of 1,5-anhydro-D-fructose in Sinorhizobium morelense S-30.7.5: discovery, characterization, and overexpression of a new 1,5-anhydro-D-fructose reductase and its application in sugar analysis and rare sugar synthesis (PMID 16461673).
  - H+ + 1,5-Anhydro-D-fructose + NADPH => NADP+ + 1,5-Anhydro-D-mannitol; rate law Michaelis-Menten; recombinant; pH 6.5, 30 °C; Km(1,5-Anhydro-D-fructose) 0.0084 ± 0.00015 M, kcat/Km(1,5-Anhydro-D-fructose) 3.41e+04 M^-1 s^-1, kcat 286.7 s^-1, concentration(unknown compound) 1.667e-07 to 1.667e-06 katal l^-1, concentration(1,5-Anhydro-D-fructose) 0.03 to 0.1 M, concentration(NADPH) 0.00028 M
  - 1,5-Anhydro-D-fructose + NADPH + H+ => 1,5-Anhydro-D-mannitol + NADP+; rate law Michaelis-Menten; recombinant; pH 6.5, 30 °C; concentration(NADPH) 0.00028 M, Km(NADPH) 0.0002 ± 3e-05 M, kcat 286.7 s^-1, concentration(unknown compound) 1.667e-07 to 1.667e-06 katal l^-1